# WNT6
Type: protein
Organism: Homo sapiens
Identifier: Q9Y6F9
Protein name: Protein Wnt-6

Targets:
1. WNT6 up-regulates CTNNB1 (indirect). PMID 21872687
2. WNT6 up-regulates MYF5 (indirect). PMID 9753670
3. WNT6 up-regulates MYOD1 (indirect). PMID 22944199, PMID 9753670
4. WNT6 up-regulates FZD3 by binding. PMID 15578921
5. WNT6 up-regulates LRP5 by binding. PMID 15578921